# Ornithine biosynthesis, mediated by LysW, glutamate => ornithine
KEGG module M00763
Class: Pathway modules > Amino acid metabolism > Arginine and proline metabolism

## Reaction steps
(1) L-Glutamate => LysW-L-glutamate. L-Glutamate + alpha-Aminoadipate carrier protein LysW + ATP <=> LysW-L-glutamate + ADP + Orthophosphate (R10929, EC 6.3.2.60, 6.3.2.-); catalysed by glutamate---[amino group carrier protein] ligase (argX, K19412).
(2) LysW-L-glutamate => LysW-L-glutamyl 5-phosphate. LysW-L-glutamate + ATP <=> LysW-L-glutamyl 5-phosphate + ADP (R10930, EC 2.7.2.19, 2.7.2.-); catalysed by [amino group carrier protein]-L-2-aminoadipate/L-glutamate 6-kinase (lysZ, argB, K05828).
(3) LysW-L-glutamyl 5-phosphate => LysW-L-glutamate 5-semialdehyde. LysW-L-glutamyl 5-phosphate + NADPH + H+ <=> LysW-L-glutamate 5-semialdehyde + NADP+ + Orthophosphate (R10931, EC 1.2.1.106); catalysed by [amino group carrier protein]-6-phospho-L-2-aminoadipate/5-phospho-L-glutamate reductase (lysY, argC, K05829).
(4) LysW-L-glutamate 5-semialdehyde => LysW-L-ornithine. LysW-L-glutamate 5-semialdehyde + L-Glutamate <=> LysW-L-ornithine + 2-Oxoglutarate (R10932, EC 2.6.1.-); catalysed by [amino-group carrier protein]-gamma-(L-lysyl/L-ornithyl)-L-glutamate aminotransferase (lysJ, argD, K05830).
(5) LysW-L-ornithine => L-Ornithine. LysW-L-ornithine + H2O <=> L-Ornithine + alpha-Aminoadipate carrier protein LysW (R10933, EC 3.5.1.132); catalysed by [amino group carrier protein]-lysine/ornithine hydrolase (lysK, argE, K05831).

## Required orthologs, block by block
(1) alpha-aminoadipate/glutamate carrier protein LysW (lysW, argW, K05826)
(2) glutamate---[amino group carrier protein] ligase (argX, K19412)
(3) [amino group carrier protein]-L-2-aminoadipate/L-glutamate 6-kinase (lysZ, argB, K05828)
(4) [amino group carrier protein]-6-phospho-L-2-aminoadipate/5-phospho-L-glutamate reductase (lysY, argC, K05829)
(5) [amino-group carrier protein]-gamma-(L-lysyl/L-ornithyl)-L-glutamate aminotransferase (lysJ, argD, K05830)
(6) [amino group carrier protein]-lysine/ornithine hydrolase (lysK, argE, K05831)

## Logical definition
K05826 K19412 K05828 K05829 K05830 K05831

## Organisms with the complete set
* 167 genomes: Archaea 167
* Including Halobacterium sp. DL1, Halobacterium hubeiense, Halobacterium noricense, Halobacterium litoreum, Halobacterium sp. NMX12-1, Halodesulfurarchaeum formicicum HTSR1

## Pathways
* Arginine biosynthesis (map00220)
* Metabolic pathways (map01100)
* 2-Oxocarboxylic acid metabolism (map01210)
* Biosynthesis of amino acids (map01230)

## Reaction modules
* RM002  Carboxyl to amino conversion using protective N-acetyl group (basic amino acid synthesis)

## References
* Ouchi T et al. Lysine and arginine biosyntheses mediated by a common carrier protein in Sulfolobus. Nat Chem Biol 9:277-83 (2013) PMID:23434852
